Dexclamol hydrochloride (USAN)
KEGG drug D03709

[Properties]
* Formula: C24H29NO. HCl
* Exact mass: 383.2016
* Mol weight: 383.95

[Efficacy]
* Sedative-hypnotic

[Cross-references]
* CAS: 52389-27-2
* PubChem: 17397800
* LigandBox: D03709
* NIKKAJI: J244.399F
